Transcription factor: DLX2 (distal-less homeobox 2)
Species: Homo sapiens
Database: CollecTRI
Content: signed transcription factor to target gene interactions collected from curated and text-mined resources

Activated targets (7):
- ARX (aristaless related homeobox): SIGNOR; PMID 18923043
- MSX2 (msh homeobox 2): ExTRI, GEREDB, NTNU curated; PMID 17068080
- GAD1 (glutamate decarboxylase 1): Pavlidis2021; PMID 28821666
- DLX5 (distal-less homeobox 5): GEREDB; PMID 11782417, 14769946
- GNRH1 (gonadotropin releasing hormone 1): GEREDB; PMID 20667983
- MYC (MYC proto-oncogene, bHLH transcription factor): ExTRI, NTNU curated; PMID 21897365
- GAD2 (glutamate decarboxylase 2): Pavlidis2021; PMID 28821666

Repressed targets (3):
- CDKN1A (cyclin dependent kinase inhibitor 1A): ExTRI, NTNU curated; PMID 21897365
- TGFB1 (transforming growth factor beta 1): ExTRI, NTNU curated; PMID 21897365
- NRP2 (neuropilin 2): ExTRI, NTNU curated; PMID 17259176

Targets with no sign in the literature, counted as activated by default (13):
- ADRA1D (adrenoceptor alpha 1D): ExTRI; PMID 11445007
- AMELX (amelogenin X-linked): ExTRI; PMID 21504905
- CDKN2A (cyclin dependent kinase inhibitor 2A): ExTRI; PMID 21897365
- COL2A1 (collagen type II alpha 1 chain): ExTRI; PMID 11445007
- DLX2 (distal-less homeobox 2): ExTRI, NTNU curated; PMID 11763998, 11929847, 18086710, 19212323, 21504905
- DLX4 (distal-less homeobox 4): GEREDB; PMID 9551183
- DLX6 (distal-less homeobox 6): GEREDB; PMID 14769946
- FGFR1 (fibroblast growth factor receptor 1): ExTRI; PMID 19212323
- FOXJ1 (forkhead box J1): ExTRI, NTNU curated; PMID 21504905
- KRT27 (keratin 27): ExTRI; PMID 19212323
- ME3 (malic enzyme 3): ExTRI; PMID 19212323
- NTRK2 (neurotrophic receptor tyrosine kinase 2): ExTRI; PMID 18086710
- TGFBR2 (transforming growth factor beta receptor 2): ExTRI; PMID 21897365
